Organism: Mus musculus
Source: UbiBrowser, known E3 ligase substrates

Substrates (2):
- Cldn5 (claudin 5): PMID 29797543
- Nfkbia (nuclear factor of kappa light polypeptide gene enhancer in B cells inhibitor, alpha): PMID 32555320

E3 family: HECT
E3 ubiquitin ligase: Hectd1 (HECT domain E3 ubiquitin protein ligase 1)
